Ortholog: Autographiviridae endonuclease I
KEGG ortholog K21525
Symbol: gp3
EC: 3.1.21.2

Functional classification:
* KEGG Orthology (KO) > Brite Hierarchies > Viral protein families > Viral proteins
* Enzymes > 3. Hydrolases > 3.1  Acting on ester bonds > 3.1.21  Endodeoxyribonucleases producing 5'-phosphomonoesters > 3.1.21.2  deoxyribonuclease IV
* Viral proteins > dsDNA viruses (phages) > Escherichia phage

References:
* Panayotatos N and Fontaine A. An endonuclease specific for single-stranded DNA selectively damages the genomic DNA and induces the SOS response. J Biol Chem 260:3173-7 (1985) PMID:3972821
* Parkinson MJ and Lilley DM. The junction-resolving enzyme T7 endonuclease I: quaternary structure and interaction with DNA. J Mol Biol 270:169-78 (1997) PMID:9236119
